terminal nucleotidyltransferase 5D
KEGG ortholog K23035
Symbol: TENT5D, FAM46D
EC: 2.7.7.19

## Functional classification
  KEGG Orthology (KO) > Brite Hierarchies > Protein families: genetic information processing > Messenger RNA biogenesis
  Enzymes > 2. Transferases > 2.7  Transferring phosphorus-containing groups > 2.7.7  Nucleotidyltransferases > 2.7.7.19  polynucleotide adenylyltransferase
  Messenger RNA biogenesis > Eukaryotic type > mRNA processing factors > Other processing factors

## Genes in model organisms
  Homo sapiens (human): TENT5D
  Mus musculus (house mouse): Tent5d
  Rattus norvegicus (rat): Tent5d

## References
  Mroczek S et al. The non-canonical poly(A) polymerase FAM46C acts as an onco-suppressor in multiple myeloma. Nat Commun 8:619 (2017) doi:10.1038/s41467-017-00578-5
